Pathway: tetrahydrofolate interconversion
Organism: Rhodopirellula baltica (strain DSM 10527 / NCIMB 13988 / SH1)

Class: One-carbon metabolism

Member: Bifunctional protein FolD, gene folD (RB7468), UniProt Q7UNN9, EC 1.5.1.5, 3.5.4.9
  (6R)-5,10-methylene-5,6,7,8-tetrahydrofolate + NADP(+) = (6R)-5,10-methenyltetrahydrofolate + NADPH [RHEA:22812]
  (6R)-5,10-methenyltetrahydrofolate + H2O = (6R)-10-formyltetrahydrofolate + H(+) [RHEA:23700]
  Function: Catalyzes the oxidation of 5,10-methylenetetrahydrofolate to 5,10-methenyltetrahydrofolate and then the hydrolysis of 5,10-methenyltetrahydrofolate to 10-formyltetrahydrofolate.
  Evidence for the pathway: by sequence model
Member: Serine hydroxymethyltransferase, gene glyA (RB6215), UniProt Q7UQN2, EC 2.1.2.1
  (6R)-5,10-methylene-5,6,7,8-tetrahydrofolate + glycine + H2O = (6S)-5,6,7,8-tetrahydrofolate + L-serine [RHEA:15481]
  Cofactors: pyridoxal 5'-phosphate
  Location: Cytoplasm
  Evidence for the pathway: by sequence model
